Relations of Homo sapiens ADH1B in KEGG, through Pathway Commons
The pairs below are inferred automatically from reactions and complexes. Any citations are for those, not for the pair itself.

ADH1B catalyses a step that follows the step catalysed by DERA; LDHD.
ADH1B catalyses a step that precedes the step catalysed by DERA; LDHD.